SynGO synapse annotation of Tfrc
GO-CAM causal activity model. Organism: Rattus norvegicus.
Rationale: Figure 1: Recycling endosomes localize to postsynaptic spines (immunoEM, Fig. 1d). Immunofluorescence imaging shows TfR (Transferrin receptor protein 1), a marker for recycling endosomes, at postsynapses (Fig. 1b,c). This is confirmed by immunogold EM of adult rat CA1 hipocampus (Fig. 1f). Based on the known transmembrane topology of this protein, "integral component of ... membrane" term was selected.. Experimental description: Supplemental M&M: "Hippocampal neuron cultures were prepared from E18 rat embryos" TfR-GFP was kindly provided by Gary Banker (Oregon Health Sciences University). TfR-pHluorin was generated by replacing GFP in TfR-GFP with superecliptic pHluorin amplified by polymerase chain reaction (PCR) antibody: mouse anti-TfR antibody (Zymed Laboratories Inc.)
Gene products: Tfrc

Annotated activities:
1. activity of Tfrc [cell-based assay, confocal microscopy, electron microscopy, immunodetection assay: PMID 17145503]
   occurs in: postsynaptic recycling endosome membrane (part of glutamatergic synapse (part of hippocampal formation)) [PMID 17145503]